Reaction: 2 oxidized [2Fe-2S]-[ferredoxin] (MNXM1089881) + 2 formate (MNXM39) + NAD(+) (MNXM8) = 2 reduced [2Fe-2S]-[ferredoxin] (MNXM1089882) + NADH (MNXM10) + 2 CO2 (MNXM13)
Not balanced or not checked.

The same reaction in each source database:
- Rhea: 2 formate + 2 oxidized [2Fe-2S]-[ferredoxin] + NAD(+) = 2 reduced [2Fe-2S]-[ferredoxin] + 2 CO2 + NADH + H(+)

Names: formate dehydrogenase (NAD(+), ferredoxin)
EC numbers: 1.17.1.11 (formate dehydrogenase (NAD(+), ferredoxin))
Source identifiers: Rhea 46952
MetaNetX MNXR168968
